NEU2 (Homo sapiens): relations recorded in KEGG
These relations were computed from reaction records, so a cited paper may support only one of the underlying steps.

NEU2 catalyses a step that precedes the step catalysed by CMAS [PMID 9689047, 10191093]; NPL.